Lipoprotein biosynthesis (diacylglyceryl transfer) in Ralstonia pickettii (strain 12J)

Class: Protein modification

Member: Phosphatidylglycerol--prolipoprotein diacylglyceryl transferase, gene lgt (Rpic_2674), UniProt B2UAK3, EC 2.5.1.145
  L-cysteinyl-[prolipoprotein] + a 1,2-diacyl-sn-glycero-3-phospho-(1'-sn-glycerol) = an S-1,2-diacyl-sn-glyceryl-L-cysteinyl-[prolipoprotein] + sn-glycerol 1-phosphate + H(+) [RHEA:56712]
  Location: Cell inner membrane; Multi-pass membrane protein
  Evidence for the pathway: by sequence model
